2-trimethylaminoethylphosphonic acid (Homo sapiens): relations recorded in Recon X
The pairs below are inferred automatically from reactions and complexes. Any citations are for those, not for the pair itself.

2-trimethylaminoethylphosphonic acid is used to produce CMP-2-trimethylaminoethylphosphonate.
2-trimethylaminoethylphosphonic acid reacts with CTP(4-).